MNXR155815: 2,3-dihydroxypropane 1-sulfonate transport via diffusion

Reaction: 2,3-Dihydroxypropane-1-sulfonate (MNXM1092877) [side 1] = 2,3-Dihydroxypropane-1-sulfonate (MNXM1092877) [side 2]
Mass and charge balanced. Transport between compartments.
Compounds:
- 2,3-Dihydroxypropane-1-sulfonate (MNXM1092877; biggM:dhps)

The same reaction in each source database:
- BiGG DHPStex (2,3-dihydroxypropane 1-sulfonate transport via diffusion): 2,3-Dihydroxypropane-1-sulfonate [periplasm] = 2,3-Dihydroxypropane-1-sulfonate [extracellular]
- BiGG DHPStr (2,3-dihydroxypropane 1-sulfonate transporter): 2,3-Dihydroxypropane-1-sulfonate [periplasm] = 2,3-Dihydroxypropane-1-sulfonate [cytosol]
- BiGG EX_dhps_e (2,3-Dihydroxypropane-1-sulfonate exchange): 2,3-Dihydroxypropane-1-sulfonate [model boundary] = 2,3-Dihydroxypropane-1-sulfonate [extracellular]
